# GDP-L-fucose + Paragloboside <=> GDP + IV2Fuc-nLc4Cer
KEGG reaction R06024

## Equation
GDP-L-fucose + Paragloboside <=> GDP + IV2Fuc-nLc4Cer

## Pathways
Glycosphingolipid biosynthesis - lacto and neolacto series (map00601)
Metabolic pathways (map01100)

## Enzymes
type 1 galactoside alpha-(1,2)-fucosyltransferase (EC 2.4.1.69)

## Orthologs
galactoside 2-L-fucosyltransferase 1/2 (FUT1_2, K00718): human FUT1, FUT2
